thiosulfate disproportionation III (quinone) (MetaCyc pathway; reactions matched in BKMS-react)

1. sulfite + hydrogen sulfide + menaquinone = thiosulfate + menaquinol
   enzyme: thiosulfate reductase (quinone) (EC 1.8.5.5)
   note: natural substrates
   ids: MetaCyc RXN-18001; BRENDA BS437924
Gene names in square brackets are Swiss-Prot proteins with that EC number.